ADAT2: innate immunity interactions
Curated in InnateDB. Organism: Homo sapiens.

APP interacts with ADAT2 (physical association). protein array, PMID 21832049